ywcC to galT operon
Bacillus subtilis 168, SubtiWiki

Genes in order:
1. ywcC (BSU_38220)
2. gtcA (BSU_38210): flippase for teichoic acid glycosylation
3. galK (BSU_38200): galactokinase
4. galT (BSU_38190): galactose-1-phosphate uridylyltransferase
